11-deoxycortisol (Homo sapiens): relations recorded in Recon X
The pairs below are inferred automatically from reactions and complexes. Any citations are for those, not for the pair itself.

11-deoxycortisol is produced from 17alpha-hydroxyprogesterone [PMID 3038528, 3487786, 16541276, 18381579, 18381580].
11-deoxycortisol is used to produce cortisol [PMID 1741400, 2592361, 9536209, 15755848].